SynGO synapse annotation of Rps5
Organism: Mus musculus
Type: Gene Ontology causal activity model
Rationale: Suppl. Table S1 row 3516. Experimental description: "In-depth protein profiling of the postsynaptic density from mouse hippocampus using data-independent acquisition proteomics."

Annotated activities:
1. activity of Rps5 [PMID 25211037]
   occurs in: synapse (part of hippocampal formation) [PMID 25211037]

Gene products: Rps5